Type: synthetic organic, approved drug

Targets:
1. CYP8B1 [CYP8B1] (inhibitor, inhibition; pIC50 6.1; human)
2. CYP8B1 [CYP8B1] (inhibitor, inhibition; pKd 7.2; human; PMID 35944583)
3. TRPM2 [TRPM2] (channel blocker, antagonist, non-selective; human; PMID 15549272)
4. TRPV5 [TRPV5] (channel blocker, non-selective; human)

Ligand: econazole